# EEF1B2
Type: protein
Organism: Homo sapiens
Identifier: P24534
Protein name: Elongation factor 1-beta

Curated causal relations that act on it:
1. CSNK2A1 (Casein kinase II subunit alpha) acts, with unknown effect, on EEF1B2 by phosphorylation at Ser112 (GSDDEEEsEEAKRLR), Ser106 (DDIDLFGsDDEEESE).
  Evidence (PMID 8547318; in vitro): EF-1 beta was highly phosphorylated by casein kinase II, with up to 1.3 mol of phosphate incorporated per mol protein. From microsequence analysis and manual Edman degradation, the majority of the phosphate was shown to be present in serine 106 in the peptide DLFGS106DDEEES112EEA. Serine 112 was also phosphorylated by casein kinase II, but to a lesser extent.
2. CSNK2A2 (Casein kinase II subunit alpha') acts, with unknown effect, on EEF1B2 by phosphorylation at Ser106 (DDIDLFGsDDEEESE), Ser112 (GSDDEEEsEEAKRLR).
  Evidence (PMID 8547318; in vitro): EF-1 beta was highly phosphorylated by casein kinase II, with up to 1.3 mol of phosphate incorporated per mol protein. From microsequence analysis and manual Edman degradation, the majority of the phosphate was shown to be present in serine 106 in the peptide DLFGS106DDEEES112EEA. Serine 112 was also phosphorylated by casein kinase II, but to a lesser extent.